MNXR194848: alcohol sulfotransferase

Reaction: 2 adenosine 3',5'-bisphosphate + (24S)-hydroxycholesterol 3,24-disulfate + 2 H(+) = (24S)-hydroxycholesterol + 2 3'-phosphoadenylyl sulfate
Mass and charge balanced.
EC numbers: 2.8.2.2 (alcohol sulfotransferase)

The same reaction in each source database:
- SABIO-RK 15402: 2 3'-Phosphoadenylyl sulfate + 24(S)-Hydroxycholesterol = 2 H+ + 2 Adenosine 3',5'-bisphosphate + (24S)-Hydroxycholesterol 3,24-disulfate
